Pathway: riboflavin biosynthesis
Organism: Methanococcus maripaludis (strain C5 / ATCC BAA-1333)

Class: Cofactor biosynthesis

Member: 2-amino-5-formylamino-6-ribosylaminopyrimidin-4(3H)-one 5'-monophosphate deformylase, gene arfB (MmarC5_1701), UniProt A4G0L4, EC 3.5.1.102
  2-amino-5-formylamino-6-(5-phospho-D-ribosylamino)pyrimidin-4(3H)-one + H2O = 2,5-diamino-6-(1-D-ribosylamino)pyrimidin-4(3H)-one 5'-phosphate + formate + H(+) [RHEA:27282]
  Cofactors: Fe(2+), Zn(2+)
  Evidence for the pathway: by sequence model

Sub-pathway: riboflavin from 2-hydroxy-3-oxobutyl phosphate and 5-amino-6-(D-ribitylamino)uracil
Step 1 of 2: 6,7-dimethyl-8-ribityllumazine synthase, gene ribH (MmarC5_1630), UniProt A4G0E3, EC 2.5.1.78
  (2S)-2-hydroxy-3-oxobutyl phosphate + 5-amino-6-(D-ribitylamino)uracil = 6,7-dimethyl-8-(1-D-ribityl)lumazine + phosphate + 2 H2O + H(+) [RHEA:26152]
  Function: Catalyzes the formation of 6,7-dimethyl-8-ribityllumazine by condensation of 5-amino-6-(D-ribitylamino)uracil with 3,4-dihydroxy-2-butanone 4-phosphate. This is the penultimate step in the biosynthesis of riboflavin.
  Evidence for the pathway: by sequence model
